# nicotinic acetylcholine receptor alpha-5
KEGG ortholog K04807
Symbol: CHRNA5

Pathways
* Neuroactive ligand-receptor interaction (map04080)

Functional classification
* KEGG Orthology (KO) > Brite Hierarchies > Protein families: signaling and cellular processes > Ion channels
* Ion channels > Ligand-gated channels > Acetylcholine (nicotinic)

Genes in model organisms
* Homo sapiens (human): CHRNA5
* Mus musculus (house mouse): Chrna5
* Rattus norvegicus (rat): Chrna5
* Danio rerio (zebrafish): chrna5

Cross-references
* GO: 0004889 0015464
* TC: 1.A.9.1

References
* Chini B et al. Neuronal-type alpha-bungarotoxin receptors and the alpha 5-nicotinic receptor subunit gene are expressed in neuronal and nonneuronal human cell lines. Proc Natl Acad Sci U S A 89:1572-6 (1992) PMID:1542648
* Jin X et al. The nicotinic alpha5 subunit can replace either an acetylcholine-binding or nonbinding subunit in the alpha4beta2* neuronal nicotinic receptor. Mol Pharmacol 85:11-7 (2014) doi:10.1124/mol.113.089979
